Organism: Clostridium botulinum (strain Loch Maree / Type A3)

Member: Cobyric acid synthase, gene cobQ (CLK_0351), UniProt B1KY08
  Function: Catalyzes amidations at positions B, D, E, and G on adenosylcobyrinic A,C-diamide. NH(2) groups are provided by glutamine, and one molecule of ATP is hydrogenolyzed for each amidation.
  Evidence for the pathway: by sequence model

Sub-pathway: cob(II)yrinate a,c-diamide from sirohydrochlorin (anaerobic route)
Step 6 of 10: Cobalt-precorrin-5B C(1)-methyltransferase, gene cbiD (CLK_0373), UniProt B1KY30, EC 2.1.1.195
  Co-precorrin-5B + S-adenosyl-L-methionine = Co-precorrin-6A + S-adenosyl-L-homocysteine [RHEA:26285]
  Function: Catalyzes the methylation of C-1 in cobalt-precorrin-5B to form cobalt-precorrin-6A.
  Evidence for the pathway: by sequence model

Sub-pathway: adenosylcobalamin from cob(II)yrinate a,c-diamide
Step 7 of 7: Adenosylcobinamide-GDP ribazoletransferase, gene cobS (CLK_0222), UniProt B1KX15, EC 2.7.8.26
  alpha-ribazole + adenosylcob(III)inamide-GDP = adenosylcob(III)alamin + GMP + H(+) [RHEA:16049]
  alpha-ribazole 5'-phosphate + adenosylcob(III)inamide-GDP = adenosylcob(III)alamin 5'-phosphate + GMP + H(+) [RHEA:23560]
  Cofactors: Mg(2+)
  Location: Cell membrane; Multi-pass membrane protein
  Function: Joins adenosylcobinamide-GDP and alpha-ribazole to generate adenosylcobalamin (Ado-cobalamin). Also synthesizes adenosylcobalamin 5'-phosphate from adenosylcobinamide-GDP and alpha-ribazole 5'-phosphate.
  Evidence for the pathway: by sequence model

Pathway: adenosylcobalamin biosynthesis (cofactor biosynthesis) in Clostridium botulinum (strain Loch Maree / Type A3).
